Levetiracetam Predicted Metabolism Pathway (PW176265)

Organism: Homo sapiens
Category: Metabolic

Description
Metabolites of Levetiracetam are predicted with biotransformer.

Proteins
Cytochrome P450 3A4 (CYP3A4, P08684)

Compounds and other labels in the diagram
Levetiracetam; Liver

References
PMID 35536252